Gatifloxacin (USAN)
KEGG drug D00589
Also called: Gatifloxacin hydrate (JP19); GFLX; Gatiflo (TN); Tequin (TN); Zymar (TN); Zymaxid (TN)

Properties
- Formula: (C19H22FN3O4)2. 3H2O
- Exact mass: 804.3506
- Mol weight: 804.83

Efficacy
- Antibacterial, Nucleic acid biosynthesis inhibitor

Diseases
- Bacterial conjunctivitis

Targets
- DNA gyrase
- topoisomerase IV

Class
- Antibacterial
- DG01550  Quinolone
- DG01549  Fluoroquinolone

Classification
- Anatomical Therapeutic Chemical (ATC) classification > J ANTIINFECTIVES FOR SYSTEMIC USE > J01 ANTIBACTERIALS FOR SYSTEMIC USE > J01M QUINOLONE ANTIBACTERIALS > J01MA Fluoroquinolones > J01MA16 Gatifloxacin
- Anatomical Therapeutic Chemical (ATC) classification > S SENSORY ORGANS > S01 OPHTHALMOLOGICALS > S01A ANTIINFECTIVES > S01AE Fluoroquinolones > S01AE06 Gatifloxacin
- USP drug classification > Ophthalmic Agents > Ophthalmic Anti-Infectives > Antibacterials, Ophthalmic > Gatifloxacin
- Therapeutic category of drugs in Japan > 1  Agents affecting nervous system and sensory organs > 13  Agents affecting sensory organs > 131  Ophthalmic agents > 1319  Others
- Drug groups > Antibacterial > DG01550  Quinolone > DG01549  Fluoroquinolone > DG00628  Gatifloxacin
- Drug classes > Antibacterial > DG01549  Fluoroquinolone
- Antimicrobials > Antibacterials > Nucleic acid synthesis inhibitor > Fluoroquinolone
- Drugs listed in the Japanese Pharmacopoeia > Chemicals
- New drug approvals in the USA [br08319.html] > New molecular entities and new therapeutic biological products
- New drug approvals in Japan [br08318.html] > Drugs with new active ingredients
- New drug approvals in the USA, Europe and Japan [br08328.html] > Approval dates by FDA, EMA and PMDA

Comment
- Therapeutic category: 1319
- ATC code: J01MA16 S01AE06
- Chemical structure group: DG00628
- Product (DG00628): D08011<US> D00589<JP/US>

Cross-references
- CAS: 180200-66-2
- PubChem: 7847655
- ChEBI: 201441
- LigandBox: D00589
- J-GLOBAL: J644.156D
